# Zur regulon

Organism: Clostridium novyi NT
Source: RegPrecise 3
Regulator type: Transcription factor
Regulation mode: repressor
Size: 9 genes in 4 operons
Method: comparative genomics reconstruction; positions are relative to the first gene's start codon

Regulated operons:
Operon yciC-yciC2-CAC1592-CAC1591
  Site: TTAGTGCAAATGATTTGCATTTG at -57 (score 6.3)
  yciC (NT01CX_2391): Putative metal chaperone, involved in Zn homeostasis, GTPase of COG0523 family
  yciC2 (NT01CX_2390): Putative metal chaperone, involved in Zn homeostasis, GTPase of COG0523 family
  CAC1592 (NT01CX_2389): ABC transporter, permease protein
  CAC1591 (NT01CX_2388): ABC transporter, substrate-binding protein
Operon fld
  Sites: AATATGAAAATGATAATCAATAT at -40 (score 5.2); AAAATGATAATCAATATCAATAA at -34 (score 5.2)
  fld (NT01CX_2337): Flavodoxin
Operon feoA-feoA2-feoB
  Site: TAAATGAATTTCATTTTCAATTG at -87 (score 5.6)
  feoA (NT01CX_2431): ferrous iron transport protein A
  feoA2 (NT01CX_2430): Ferrous iron transport protein A
  feoB (NT01CX_2429): Ferrous iron transport protein B
Operon znuA2
  Sites: TATATGAAAAACATTGTCATTAT at -175 (score 5); TTTTTGCAAATGATTTGCATTTT at -42 (score 6.4)
  znuA2 (NT01CX_0482): Zinc ABC transporter, periplasmic-binding protein ZnuA

Biological process: Zinc homeostasis
Effector: Zinc ion, (Zn2+)
Regulator family: FUR
Regulator locus tag: NT01CX_0363
Regulog: Zur - Clostridia-1
